wdr73 (ZFIN:ZDB-GENE-050417-126)
GO-CAM causal activity model. Organism: Danio rerio.

Annotated activities:
- wdr73 acts causally upstream of or within midbrain development [mutant phenotype: PMID 25873735]
- wdr73 acts causally upstream of or within cerebellar Purkinje cell differentiation [mutant phenotype: PMID 25873735]
- wdr73 has no recorded molecular function [no data found: GO_REF:0000015]
- wdr73 acts causally upstream of or within cerebellum development [mutant phenotype: PMID 25873735]